Organism: Homo sapiens
Source: UniProt keyword, keyword

Members (6):
- EMD, FHL1, LMNA, SYNE1, SYNE2, TMEM43

Category: Emery-Dreifuss muscular dystrophy